a ganglioside GQ1b (d18:1(4E)) + H2O = a ganglioside GT1b (d18:1(4E)) + N-acetylneuraminate
Rhea reaction RHEA:48156

Left side:
- a ganglioside GQ1b (d18:1(4E)) [α-Neu5Ac-(2→8)-α-Neu5Ac-(2→3)-β-Gal-(1→3)-β-GalNAc-(1→4)-[α-Neu5Ac-(2→8)-α-Neu5Ac-(2→3)]-β-Gal-(1→4)-β-Glc-(1↔1')-Cer(d18:1)(4−)]: CHEBI:78455; formula C89H143N6O55R, charge -4; SMILES *C(=O)N[C@@H](CO[C@@H]1O[C@H](CO)[C@@H](O[C@@H]2O[C@H](CO)[C@H](O[C@@H]3O[C@H](CO)[C@H](O)[C@H](O[C@@H]4O[C@H](CO)[C@H](O)[C@H](O[C@]5(C(=O)[O-])C[C@H](O)[C@@H](NC(C)=O)[C@H]([C@H](O)[C@@H](CO)O[C@]6(C(=O)[O-])C[C@H](O)[C@@H](NC(C)=O)[C@H]([C@H](O)[C@H](O)CO)O6)O5)[C@H]4O)[C@H]3NC(C)=O)[C@H](O[C@]3(C(=O)[O-])C[C@H](O)[C@@H](NC(C)=O)[C@H]([C@H](O)[C@@H](CO)O[C@]4(C(=O)[O-])C[C@H](O)[C@@H](NC(C)=O)[C@H]([C@H](O)[C@H](O)CO)O4)O3)[C@H]2O)[C@H](O)[C@H]1O)[C@H](O)/C=C/CCCCCCCCCCCCC
- H2O [water]: CHEBI:15377; formula H2O, charge 0; SMILES O
Right side:
- a ganglioside GT1b (d18:1(4E)) [α-Neu5Ac-(2→3)-β-Gal-(1→3)-β-GalNAc-(1→4)-[α-Neu5Ac-(2→8)-α-Neu5Ac-(2→3)]-β-Gal-(1→4)-β-Glc-(1↔1')-Cer(3−)]: CHEBI:78452; formula C78H127N5O47R, charge -3; SMILES *C(=O)N[C@@H](CO[C@@H]1O[C@H](CO)[C@@H](O[C@@H]2O[C@H](CO)[C@H](O[C@@H]3O[C@H](CO)[C@H](O)[C@H](O[C@@H]4O[C@H](CO)[C@H](O)[C@H](O[C@]5(C(=O)[O-])C[C@H](O)[C@@H](NC(C)=O)[C@H]([C@H](O)[C@H](O)CO)O5)[C@H]4O)[C@H]3NC(C)=O)[C@H](O[C@]3(C(=O)[O-])C[C@H](O)[C@@H](NC(C)=O)[C@H]([C@H](O)[C@@H](CO)O[C@]4(C(=O)[O-])C[C@H](O)[C@@H](NC(C)=O)[C@H]([C@H](O)[C@H](O)CO)O4)O3)[C@H]2O)[C@H](O)[C@H]1O)[C@H](O)/C=C/CCCCCCCCCCCCC
- N-acetylneuraminate: CHEBI:35418; formula C11H18NO9, charge -1; SMILES CC(=O)N[C@H]1[C@H]([C@H](O)[C@H](O)CO)OC(O)(C(=O)[O-])C[C@@H]1O
Reaction SMILES (left to right): *C(=O)N[C@@H](CO[C@@H]1O[C@H](CO)[C@@H](O[C@@H]2O[C@H](CO)[C@H](O[C@@H]3O[C@H](CO)[C@H](O)[C@H](O[C@@H]4O[C@H](CO)[C@H](O)[C@H](O[C@]5(C(=O)[O-])C[C@H](O)[C@@H](NC(C)=O)[C@]([H])([C@H](O)[C@@H](CO)O[C@]6(C(=O)[O-])C[C@H](O)[C@@H](NC(C)=O)[C@]([H])([C@H](O)[C@H](O)CO)O6)O5)[C@H]4O)[C@H]3NC(C)=O)[C@H](O[C@]3(C(=O)[O-])C[C@H](O)[C@@H](NC(C)=O)[C@]([H])([C@H](O)[C@@H](CO)O[C@]4(C(=O)[O-])C[C@H](O)[C@@H](NC(C)=O)[C@]([H])([C@H](O)[C@H](O)CO)O4)O3)[C@H]2O)[C@H](O)[C@H]1O)[C@H](O)/C=C/CCCCCCCCCCCCC.[H]O[H]>>*C(=O)N[C@@H](CO[C@@H]1O[C@H](CO)[C@@H](O[C@@H]2O[C@H](CO)[C@H](O[C@@H]3O[C@H](CO)[C@H](O)[C@H](O[C@@H]4O[C@H](CO)[C@H](O)[C@H](O[C@]5(C(=O)[O-])C[C@H](O)[C@@H](NC(C)=O)[C@]([H])([C@H](O)[C@H](O)CO)O5)[C@H]4O)[C@H]3NC(C)=O)[C@H](O[C@]3(C(=O)[O-])C[C@H](O)[C@@H](NC(C)=O)[C@]([H])([C@H](O)[C@@H](CO)O[C@]4(C(=O)[O-])C[C@H](O)[C@@H](NC(C)=O)[C@]([H])([C@H](O)[C@H](O)CO)O4)O3)[C@H]2O)[C@H](O)[C@H]1O)[C@H](O)/C=C/CCCCCCCCCCCCC.[H][C@@]1([C@H](O)[C@H](O)CO)OC(O)(C(=O)[O-])C[C@H](O)[C@H]1NC(C)=O
Status: approved, chemically balanced.
General form of 1 reaction(s):
- N-acetyl-alpha-neuraminosyl-(2->8)-N-acetyl-alpha-neuraminosyl-(2->3)-beta-D-galactosyl-(1->3)-N-acetyl-beta-D-galactosaminyl-(1->4)-[N-acetyl-alpha-neuraminosyl-(2->8)-N-acetyl-alpha-neuraminosyl-(2->3)]-beta-D-galactosyl-(1->4)-beta-D-glucosyl-(1<->1')-N-(octadecanoyl)-sphing-4-enine + H2O = ganglioside GT1b (d18:1(4E)/18:0) + N-acetylneuraminate (RHEA:48144)
